Pathway figure: Scheme of dual blockade of the VEGF-A/VEGFR2 pathway using antibody-based agents
Paper: BevRam-GC01 study protocol: a phase I trial of bevacizumab plus ramucirumab and paclitaxel in advanced gastric cancer. T. Wakatsuki, et al. ESMO Gastrointest Oncol. 2026 Mar;11(NA). PMC13080813, F2
Possible Homo sapiens genes, matched automatically to the figure's text: VEGFA, FLT1, KDR, NRP1, RAB27A, RAMAC, CCDC26

Caption: The scheme of dual blockade of the VEGF-A/VEGFR2 pathway using antibody-based agents. VEGF-A binding to VEGFR2 promotes angiogenesis, immune-cold TME, and tumor proliferation. BEV-BS and RAM suppress VEGFR2 signaling but RAM induces excess VEGF-A. Excess VEGF-A can bind to VEGFR1 or NRP-1 and may promote detrimental effects via alternative signaling. Combination of BEV-BS and RAM may strongly suppress these signalings. Arrow color indicates signaling strength: red = signal transduction, cream = residual signal transduction, and blue = suppressed signal transduction. BEV-BS, bevacizumab biosimilar; NRP1, neuropilin-1; RAM, ramucirumab; TME, tumor microenvironment, VEGF-A, vascular endothelial growth factor-A; VEGFR1, vascular endothelial growth factor receptor 1; VEGFR2, vascular endothelial growth factor receptor 2
